Reaction: S-adenosyl-L-homocysteine (MNXM1102167) + (R)-coclaurine (MNXM114577) + H(+) (MNXM1) = (R)-norcoclaurine (MNXM114578) + S-adenosyl-L-methionine (MNXM1363767)
Mass and charge balanced.
Compounds:
- S-adenosyl-L-homocysteine (MNXM1102167; chebi:57856), C14H20N6O5S, charge 0, SMILES NC1=NC=NC2=C1N=CN2[C@@H]1O[C@H](CSCC[C@H]([NH3+])C(=O)[O-])[C@@H](O)[C@H]1O
- (R)-coclaurine (MNXM114577; chebi:27482), C17H19NO3, charge 0, SMILES COC1=CC2=C(C=C1O)[C@@H](CC1=CC=C(O)C=C1)NCC2
- H(+) (MNXM1; mnx:PROTON), H, charge 1, SMILES [H+]
- (R)-norcoclaurine (MNXM114578; chebi:27751), C16H17NO3, charge 0, SMILES OC1=CC=C(C[C@H]2NCCC3=CC(O)=C(O)C=C32)C=C1
- S-adenosyl-L-methionine (MNXM1363767; chebi:59789), C15H23N6O5S, charge 1, SMILES C[S+](CC[C@H]([NH3+])C(=O)[O-])C[C@H]1O[C@@H](N2C=NC3=C2N=CN=C3N)[C@H](O)[C@@H]1O

The same reaction in each source database:
- MetaCyc: S-adenosyl-L-methionine + (R)-norcoclaurine => S-adenosyl-L-homocysteine + (R)-coclaurine + H+
- ModelSEED: S-Adenosyl-L-methionine + (R)-Norcoclaurine = S-Adenosyl-homocysteine + H+ + Machiline

Names: S-Adenosyl-L-methionine:(RS)-norcoclaurine 6-O-methyltransferase; (RS)-norcoclaurine 6-O-methyltransferase; R05162; S-adenosyl-L-methionine:(RS)-norcoclaurine 6-O-methyltransferase
EC numbers: 2.1.1.128 ((RS)-norcoclaurine 6-O-methyltransferase)
Source identifiers: MetaCyc RXN-5141, ModelSEED rxn15524
MetaNetX MNXR121785
